Pathway figure: Biological pathways and interactions of three ncRNAs
Paper: Noncoding RNA-Mediated Epigenetic Regulation in Hepatic Stellate Cells of Liver Fibrosis. Ruoyu Gao, et al. Noncoding RNA. 2024 Aug;10(4). PMC11357158, F1
Candidate Homo sapiens genes, from OCR of the figure and alias matching: DGCR8, CMM, CAPS, DROSHA, NXF1

Caption: The biological pathways and interactions of three ncRNAs. MiRNAs are produced from pri-miRNAs transcribed by RNA polymerase II from independent genes or introns of protein genes. The pri-miRNAs are processed by a complex involving Drosha and DiGeorge syndrome critical region 8 (DGCR8) to create pre-miRNAs, which are then exported to the cytoplasm by Exportin 5. In the cytoplasm, Dicer cleaves the pre-miRNA to form a miRNA duplex, with one strand being degraded and the other becoming the mature miRNA. The mature miRNA, along with Argonaute2 (AGO2) and glycine-tryptophan repeat-containing protein of 182 KDa (GW182), binds to the 3′-untranslated region (3′-UTR) of targeted mRNA to inhibit its translation. LncRNAs are transcribed by RNA polymerase II and have a structure similar to mRNA. They can be transported from the nucleus to the cytoplasm by nuclear RNA export factor 1 (NXF1). Some lncRNAs act as competitive endogenous RNAs (ceRNAs), binding to miRNAs to affect gene expression. LncRNAs can also interact with RBPs to stabilize and promote mRNA translation. CircRNAs are produced from pre-mRNA through backsplicing and can regulate gene expression by acting as ceRNAs to inhibit miRNA and increase expression of targeted genes
